2-oxopenta-3,4-dienoate (cpd25806) in ModelSEED biochemistry

formula C5H3O3, charge -1, mass 112.0; SMILES C=C=CC(=O)C(=O)[O-]; InChIKey BHAKTUBFIPSXEW-UHFFFAOYSA-M

MetaCyc CPD-9734

Formed in:
- 2-keto-4-pentenoate <=> 2 H+ + 2-oxopenta-3,4-dienoate (rxn25413, EC 1.-.-.-)
- Acceptor + 2-keto-4-pentenoate <=> 2-oxopenta-3,4-dienoate + Donor-H2 (rxn48215)
Consumed in:
- 2-oxopenta-3,4-dienoate <=> 2-(2-methylidenecyclopropyl)-2-oxoacetate (rxn25414)